# putative nucleotide binding protein
KEGG ortholog K07572

Functional classification:
- KEGG Orthology (KO) > Not Included in Pathway or Brite > Unclassified: genetic information processing > Translation

Cross-references:
- COG: COG1491

References:
- Hsu HL et al. The MCT-1 oncogene product impairs cell cycle checkpoint control and transforms human mammary epithelial cells. Oncogene 24:4956-64 (2005) doi:10.1038/sj.onc.1208680
- Reinert LS et al. MCT-1 protein interacts with the cap complex and modulates messenger RNA translational profiles. Cancer Res 66:8994-9001 (2006) doi:10.1158/0008-5472.CAN-06-1999
- Hsu HL et al. MCT-1 oncogene downregulates p53 and destabilizes genome structure in the response to DNA double-strand damage. DNA Repair (Amst) 6:1319-32 (2007) doi:10.1016/j.dnarep.2007.02.028
- Nandi S et al. Phosphorylation of MCT-1 by p44/42 MAPK is required for its stabilization in response to DNA damage. Oncogene 26:2283-9 (2007) doi:10.1038/sj.onc.1210030
